Pathway figure: Molecular pathway mechanisms of cytokines and chemokines associated with inflammation for the progression of pulmonary hypertension
Paper: Immunotherapy for Pulmonary Arterial Hypertension: From the Pathogenesis to Clinical Management. Yihan Zhang, et al. Int J Mol Sci. 2024 Aug;25(15). PMC11313500, F2
Text mining of the figure suggests these Homo sapiens genes: SMAD2, SMAD3, MYD88

Caption: Molecular pathway mechanisms of cytokines and chemokines associated with inflammation for the progression of pulmonary hypertension. TGF-β signaling pathway is divided into classical (Smad-dependent) and nonclassical (Smad-independent) pathways. After the ligands bind to the complex of type I and type II receptors, type II receptors induce phosphorylation of type I receptors, causing the recruitment of Smad. The signaling transduction is that Smad1/5/8 or Smad 2/3 translocates into the nucleus by forming a complex with Smad4. In the noncanonical way, TGF-β receptor complexes activate signals through other factors. IL-6 combines IL-6R (classic) or IL6R with soluble IL6R (trans) to mediate the activation of downstream pathways. Through the formation of the IL-1 and IL1R (IL1RI and IL-1R accessory protein) complexes, related pathways become active after interacting with MyD88. Certain chemokines participate in the relevant signal transduction by binding to corresponding receptors, such as CCL2/CCR2. Also, the involvement of TLR is regarded as an important factor. The downstream signaling pathways consisting of MAPK and Nf-κB contribute to life processes by regulating gene expression. The effects of these immune and inflammatory pathways on the pathogenesis of PH are of significance for targeted therapy and disease treatment
